# IL3
Type: protein
Organism: Homo sapiens
Identifier: P08700
Protein name: Interleukin-3

Targets:
- IL3 up-regulates NFIL3 (indirect). PMID 10082541
- IL3 up-regulates IL3RA by binding. PMID 1465408, PMID 11700046